One subsystem of iCstr1054FB23 (BioModels MODEL2304270001), a genome-scale metabolic model of Corynebacterium striatum: 1 reaction and 2 genes.

1. Aldehyde dehydrogenase  formaldehyde  NAD, EC 1.2.1.46
   Formaldehyde + H2O + NAD+ → Formate + 2 H+ + NADH  (default)
   Genes: I6I11_10510 or I6I11_01660

Subsystem: Chloroalkane and chloroalkene degradation